SPO75 Scer has transmembrane domains
GO-CAM causal activity model. Organism: Saccharomyces cerevisiae S288C.

Other statements:
- SPO75 (located in membrane) [match to sequence model: PMID 8810043]

Gene products: SPO75